3,7,3',5'-tetramethylmyricetin (cpd32655) in ModelSEED biochemistry

formula C19H18O8, charge 0, mass 374.346; SMILES COc1cc(O)c2c(=O)c(OC)c(-c3cc(OC)c(O)c(OC)c3)oc2c1; InChIKey PXABCNYYUFHVMN-UHFFFAOYSA-N

Synonyms: myricetin 3,7,3',5'-tetramethyl ether

MetaCyc CPD-14944

Formed in:
- S-Adenosyl-L-methionine + 3,7,3'-trimethylmyricetin <=> S-Adenosyl-homocysteine + H+ + 3,7,3',5'-tetramethylmyricetin (rxn43963)
Consumed in:
- S-Adenosyl-L-methionine + 3,7,3',5'-tetramethylmyricetin <=> S-Adenosyl-homocysteine + H+ + 3,7,3',4',5'-pentamethylmyricetin (rxn47410)